Aminosugars metabolism

Organism: Theileria annulata Ankara
Source: Library of Apicomplexan Metabolic Pathways (LAMP)

The metabolic pathway of aminosugars metabolism in Piroplasma species is same as the pathway in Toxoplasma gondii. Theileria annulata possesses gene orthologs for 4 of the seven enzymes of this pathway. The enzyme 2.3.1.4 missing in Plasmodium falciparum and T. gondii is also missing in all Piroplasma species. The enzymes, 2.4.1.141 and 2.4.1.119 are missing in the gene models of T. annulata, whereas both of them are present in Babesia bovis and 2.4.1.141 is present in Theileria parva. This pathway is important for the post-translational modification, N-linked glycosylation of proteins. N-linked glycosylation is the attachment of oligosaccharide chains to Asn in the tripeptide sequence Asn-X-Ser/Thr (X - any amino acid except Pro) of proteins and this facilitates the correct folding of some proteins.

Sources and fates of metabolites:
- substrate D-Fructose-6P, from Glycolysis
- substrate L-glutamine, from Host
- product L-glutamate, used in Glutamate metabolism
- substrate UTP, from Pyrimidine metabolism
- substrate Dolichyl phosphate, from Dolichol metabolism
- product Dolichyl pyrophosphate, used in ?

Enzymes:
- Glucosamine-phosphate N-acetyltransferase; EC Number: 2.3.1.4; Gene id: Missing in annotation
- Dolichyl-diphosphooligosaccharide-protein glycotransferase; EC Number: 2.4.1.119; Gene id: Missing in annotation
- UDP-GlcNAc:dolichyl-pyrophosphoryl-GlcNAc GlcNAc transferase; EC Number: 2.4.1.141; Gene id: Missing in annotation
- Glutamine-fructose-6-phosphate transaminase; EC Number: 2.6.1.16; Gene id: TA15930
- UDP-N-acetylglucosamine diphosphorylase; EC Number: 2.7.7.23; Gene id: TA20605
- UDP-N-acetylglucosamine-dolichyl-phosphate N-acetylglucosaminephospho transferase; EC Number: 2.7.8.15; Gene id: TA18965
- Phosphoacetylglucosamine mutase; EC Number: 5.4.2.3; Gene id: TA15865
